TRPs modulate anti-inflammation in immune cells
TRP Ion Channels in Immune Cells and Their Implications for Inflammation. Qiyue Yan, et al. Int J Mol Sci. 2024 Mar;25(5). PMC10932085, F2

TRPs modulate anti-inflammation in immune cells. Suppression of TRPC5 activates the PI3K/AKT/IκB pathway, leading to subsequent phosphorylation of NF-κB and thereby promoting the release of pro-inflammatory factors. Activation of TRPV1 facilitates calmodulin-dependent protein kinase II (CaMKII) phosphorylation, which promotes NRF2 nuclear translocation and inhibits the release of pro-inflammatory factors. Activation of TRPM8 induces ERK1/2 phosphorylation, resulting in the release of the anti-inflammatory factor IL-10

Possible Homo sapiens genes, matched automatically to the figure's text: TRPC5, TRPV1, TRPM8
